# NO (made or released through 1+1+1)
Organism: Mus musculus

Receptors in cell-cell communication lists:
1. Gucy1a1 (Guanylate cyclase soluble subunit alpha-1): listed by NeuronChatDB; Gas-gas-effector
2. Gucy1a2 (Guanylate cyclase soluble subunit alpha-2): listed by NeuronChatDB; Gas-gas-effector
3. Gucy1b1 (Guanylate cyclase soluble subunit beta-1): listed by NeuronChatDB; Gas-gas-effector
4. Gucy1b2 (Guanylate cyclase soluble subunit beta-2): listed by NeuronChatDB; Gas-gas-effector